Protein: G3BP2 (G3BP stress granule assembly factor 2)
Species: Homo sapiens
Database: PhosphoSitePlus regulatory sites
Protein type: Adaptor/scaffold; Motility/polarity/chemotaxis; RNA-binding
UniProt: Q9UN86

Modified sites with a known effect (1):
- T226 phosphorylation: EELEEKStTPPPAEP | function: ubiquitination | process: carcinogenesis, induced; apoptosis, inhibited | note: induces p53 ubiquitination and degradation | PMID 35589951
